All together now: regulation of the iron deficiency response
All together now: regulation of the iron deficiency response. Nabila Riaz, et al. J Exp Bot. 2021 Mar 17;72(6):2045-2055. PMC7966950, F2

Regulation of the Fe deficiency response via FIT. The model depicts proteins that directly interact with FIT via protein–protein interactions to regulate Fe uptake (indicated by solid black lines). Binding of FIT with subgroup Ib bHLH transcription factors, MED16 and EIN3/EIL (MED25 interacts with MED16 and EIN3/EIL1), and phosphorylation by CIPK11 leads to positive regulation of the Fe deficiency response and activation of Fe uptake genes such as FRO2 and IRT1 during Fe-deficient conditions (indicated by blue arrows). Binding of FIT with DELLA and ZAT12 prevents the binding of subgroup Ib bHLHs to FIT and prevents transcription of Fe uptake genes (indicated by the green arrow), whereas FIT interactions with subgroup IVa bHLH transcription factors lead to proteasomal degradation of FIT (indicated by red arrows). Abbreviations used are Fe, iron; Ca2+, calcium; ET, ethylene; GA, gibberellic acid; ROS, reactive oxygen species; JA, jasmonic acid; red circle, calcium ion; P, phosphorylation. Red faded lines, signaling pathway; rounded rectangles, proteins; dashed circle, nucleus.

Automatic matches of the figure's words to Homo sapiens gene names (unchecked): CBL
